Pathway figure: Litopenaeus vannamei Sterile-Alpha and Armadillo Motif Containing Protein (LvSARM) Is Involved in Regulation of Penaeidins and antilipopolysaccharide factors
Paper: Litopenaeus vannamei Sterile-Alpha and Armadillo Motif Containing Protein (LvSARM) Is Involved in Regulation of Penaeidins and antilipopolysaccharide factors . Pei-Hui Wang, et al. PLoS One. 2013;8(2):e52088. PMC3566147, F13
Candidate Caenorhabditis elegans genes, from OCR of the figure and alias matching: tol-1, nlp-29, nlp-31

Caption: SARM is a positive regulator of the MAPK signaling pathway in C. elegans for AMP regulation but functions as a negative regulator in the Toll pathway of L. vannamei and the TLR pathway of mammals.
